Sevoflurane
Mus musculus, Comparative Toxicogenomics Database, MeSH D000077149

Sevoflurane results in decreased methylation of mRNA:
- Adamts15, Agmo, Agt, Bach1, Bcdin3d, C2ORF42, Ccdc166, Ccdc8, Ccr5, Cdadc1, Cgnl1, Cnnm3, Cntn2, CNTNAP5, Crb2, Dsel, Dusp10, Eef1e1, Elavl1, Fam135b, Fat1, Fat4, Foxc1, Fzd8, Gdf11, Grk2, Heyl, Ids, Il12rb1, Kbtbd8, Lamtor3, Lifr, Lyrm9, Naa30, Pdcd4, Plekhm1, Poglut3, Ptafr, Rnf34, Sipa1l2, Slc26a6, Slc36a1, Slc38a7, Srpk1, Taf11, Uba2, Zbtb20, ZNF646 (PMID 35249202)

Sevoflurane results in increased expression of protein:
- Ahcyl2, Alkbh5, Dcakd, Dock3, Elmod1, Emc8, Gdpd1, Habp4, Hexb, Lrrc47, Mat2b, Mettl3, Mettl4, Hemk2, Ncln, Ndufb3, Pcp4l1, Prpf8, Ptp4a2, Ranbp3, Rasgrp2, Rmdn3, Tbc1d10b, Tecpr1, Tppp, Vps52, Wdr45b, Ythdf3, Zranb2 (PMID 35249202)
- Il1b, Il6, Map2, Phf1, Tnf (PMID 35575159)
- Gad2, Gphn, Gria1, Gria2 (PMID 30502404)
- Grin2a, Grin2b (PMID 38070654)
- Bace1 (PMID 19433662)
- Bad (PMID 35350913)
- Bax (PMID 33928466)
- Plin4 (PMID 39182851)

Sevoflurane results in decreased expression of protein:
- Arfgef1, C11ORF68, Cdc42bpa, Ckap5, mt-Co1, Cspg4, Dynll2, Eif3g, Faf2, Fto, Glrx5, Gpr17, Map1lc3b, Marcksl1, Mocs3, Nap1l1, Nudt3, Pgls, Rac1, Rapgef2, Sestd1, Sh3bgrl3, Shroom2, Slc25a4, Slc2a1, Vps50, Wdr47 (PMID 35249202)
- Bcl2l1, Bdnf, Creb1, Dlg4, Gclc, Hmox1, Nqo1, Prrx1, Sypl1 (PMID 35350913)
- Syp, Ythdf1 (PMID 33928466)
- Gpx4 (PMID 39182851)
- Maf1 (PMID 35430185)

Sevoflurane results in increased methylation of mRNA:
- Acsl6, Aopep, Btla, C8ORF48, Calhm5, Capzb, Cort, Dhx38, Fam13c, Gpr161, Gpr63, Ino80, Kcnj6, Lrch4, Lrrtm2, Man2a1, Mcm3ap, Nmt2, Nrk, Pcdhga9, Phospho1, S100a16, Slc35d3, Snrnp25, Spryd4, Tcap, Tmem132b, Tmem267, Tmprss12, Ube2q2, Ubqln4, Zfp521, ZNF729 (PMID 35249202)

Sevoflurane results in increased expression of mRNA:
- Bad, Casp3, Hmgb1, Il1b, Tnf (PMID 35350913)
- Cd86, Ifng, Nos2 (PMID 35430185)
- Gad2, Gphn (PMID 30502404)
- Apoe (PMID 35575159)
- Plin4 (PMID 39182851)
- Syt11 (PMID 33928466)

Sevoflurane results in decreased expression of mRNA:
- Grin2a, Mettl3, Nlgn1, Nptx1, Ythdf1 (PMID 33928466)
- Arg1, Maf1, Mrc1, Tgfb1 (PMID 35430185)
- Bcl2l1, Gclm, Hmox1, Nqo1 (PMID 35350913)

Sevoflurane results in decreased phosphorylation of protein:
- Lats1, Wwtr1, Yap1 (PMID 39182851)
- Foxo3, Ntrk2 (PMID 35350913)

Sevoflurane results in increased secretion of protein:
- Il1b, Il6, Tnf (PMID 35430185)
- Lcn2 (PMID 30538007)

Sevoflurane results in increased expression of mRNA alternative form:
- Apoe (PMID 35575159)

Sevoflurane results in increased expression of protein modified form:
- App (PMID 19433662)

Sevoflurane results in increased cleavage of protein:
- Casp3 (PMID 18852026)

Sevoflurane results in decreased secretion of protein:
- Il10 (PMID 35430185)

Sevoflurane results in increased phosphorylation of protein:
- Mapt (PMID 35575159)

Sevoflurane affects the localization of protein:
- Nfe2l2 (PMID 35430185)

Interactions in context:
- APOE protein alternative form inhibits the reaction [Sevoflurane results in increased expression of MAP2 protein] (PMID 35575159)
- APOE protein alternative form inhibits the reaction [Sevoflurane results in increased expression of PHF1 protein] (PMID 35575159)
- APOE protein alternative form inhibits the reaction [Sevoflurane results in increased phosphorylation of MAPT protein] (PMID 35575159)
- Sevoflurane affects the reaction [APOE protein affects the expression of IL1B protein] (PMID 35575159)
- Sevoflurane affects the reaction [APOE protein affects the expression of IL6 protein] (PMID 35575159)
- Sevoflurane affects the reaction [APOE protein affects the expression of TNF protein] (PMID 35575159)
- Sevoflurane results in increased expression of and results in increased degradation of APOE protein (PMID 35575159)
- Sevoflurane promotes the reaction [CASP3 protein results in increased cleavage of APP protein] (PMID 19433662)
- dorsomorphin inhibits the reaction [MAF1 protein inhibits the reaction [Sevoflurane results in decreased expression of ARG1 mRNA]] (PMID 35430185)
- MAF1 protein inhibits the reaction [Sevoflurane results in decreased expression of ARG1 mRNA] (PMID 35430185)
- alpha-solamargine inhibits the reaction [Sevoflurane results in increased expression of BAD mRNA] (PMID 35350913)
- alpha-solamargine inhibits the reaction [Sevoflurane results in increased expression of BAD protein] (PMID 35350913)
- alpha-solamargine inhibits the reaction [Sevoflurane results in decreased expression of BCL2L1 mRNA] (PMID 35350913)
- alpha-solamargine inhibits the reaction [Sevoflurane results in decreased expression of BCL2L1 protein] (PMID 35350913)
- alpha-solamargine inhibits the reaction [Sevoflurane results in decreased expression of BDNF protein] (PMID 35350913)
- alpha-solamargine inhibits the reaction [Sevoflurane results in increased cleavage of CASP3 protein] (PMID 35350913)
- alpha-solamargine inhibits the reaction [Sevoflurane results in increased expression of CASP3 mRNA] (PMID 35350913)
- Sevoflurane results in increased cleavage of and results in increased activity of CASP3 protein (PMID 19212262, 19433662)
- dorsomorphin inhibits the reaction [MAF1 protein inhibits the reaction [Sevoflurane results in increased expression of CD86 mRNA]] (PMID 35430185)
- MAF1 protein inhibits the reaction [Sevoflurane results in increased expression of CD86 mRNA] (PMID 35430185)
- alpha-solamargine inhibits the reaction [Sevoflurane results in decreased expression of CREB1 protein] (PMID 35350913)
- alpha-solamargine inhibits the reaction [Sevoflurane results in decreased expression of DLG4 protein] (PMID 35350913)
- alpha-solamargine inhibits the reaction [Sevoflurane results in decreased phosphorylation of and affects the localization of FOXO3 protein] (PMID 35350913)
- alpha-solamargine inhibits the reaction [Sevoflurane results in decreased phosphorylation of FOXO3 protein] (PMID 35350913)
- Sevoflurane results in decreased phosphorylation of and affects the localization of FOXO3 protein (PMID 35350913)
- alpha-solamargine inhibits the reaction [Sevoflurane results in decreased expression of GCLC protein] (PMID 35350913)
- alpha-solamargine inhibits the reaction [Sevoflurane results in decreased expression of GCLM mRNA] (PMID 35350913)
- ferrostatin-1 inhibits the reaction [Sevoflurane results in decreased expression of GPX4 protein] (PMID 39182851)
- GRIN2A protein affects the susceptibility to [Nitrous Oxide co-treated with Sevoflurane] (PMID 15731593)
- Memantine inhibits the reaction [Sevoflurane results in increased expression of GRIN2A protein] (PMID 38070654)
- Memantine inhibits the reaction [Sevoflurane results in increased expression of GRIN2B protein] (PMID 38070654)
- alpha-solamargine inhibits the reaction [Sevoflurane results in increased expression of HMGB1 mRNA] (PMID 35350913)
- alpha-solamargine inhibits the reaction [Sevoflurane results in decreased expression of HMOX1 mRNA] (PMID 35350913)
- alpha-solamargine inhibits the reaction [Sevoflurane results in decreased expression of HMOX1 protein] (PMID 35350913)
- Sevoflurane promotes the reaction [HTT protein mutant form binds to HTT protein mutant form] (PMID 21059370)
- dorsomorphin inhibits the reaction [MAF1 protein inhibits the reaction [Sevoflurane results in increased expression of IFNG mRNA]] (PMID 35430185)
- MAF1 protein inhibits the reaction [Sevoflurane results in increased expression of IFNG mRNA] (PMID 35430185)
- dorsomorphin inhibits the reaction [MAF1 protein inhibits the reaction [Sevoflurane results in decreased secretion of IL10 protein]] (PMID 35430185)
- MAF1 protein inhibits the reaction [Sevoflurane results in decreased secretion of IL10 protein] (PMID 35430185)
- alpha-solamargine inhibits the reaction [Sevoflurane results in increased expression of IL1B mRNA] (PMID 35350913)
- dorsomorphin inhibits the reaction [MAF1 protein inhibits the reaction [Sevoflurane results in increased secretion of IL1B protein]] (PMID 35430185)
- MAF1 protein inhibits the reaction [Sevoflurane results in increased secretion of IL1B protein] (PMID 35430185)
- dorsomorphin inhibits the reaction [MAF1 protein inhibits the reaction [Sevoflurane results in increased secretion of IL6 protein]] (PMID 35430185)
- MAF1 protein inhibits the reaction [Sevoflurane results in increased secretion of IL6 protein] (PMID 35430185)
- PLIN4 protein promotes the reaction [Sevoflurane results in decreased phosphorylation of LATS1 protein] (PMID 39182851)
- dorsomorphin inhibits the reaction [MAF1 protein inhibits the reaction [Sevoflurane results in decreased expression of MRC1 mRNA]] (PMID 35430185)
- dorsomorphin inhibits the reaction [MAF1 protein inhibits the reaction [Sevoflurane results in decreased expression of TGFB1 mRNA]] (PMID 35430185)
- dorsomorphin inhibits the reaction [MAF1 protein inhibits the reaction [Sevoflurane results in increased expression of NOS2 mRNA]] (PMID 35430185)
- dorsomorphin inhibits the reaction [MAF1 protein inhibits the reaction [Sevoflurane results in increased secretion of TNF protein]] (PMID 35430185)
- MAF1 protein affects the reaction [Sevoflurane affects the localization of NFE2L2 protein] (PMID 35430185)
- MAF1 protein inhibits the reaction [Sevoflurane results in decreased expression of MRC1 mRNA] (PMID 35430185)
- MAF1 protein inhibits the reaction [Sevoflurane results in decreased expression of TGFB1 mRNA] (PMID 35430185)
- MAF1 protein inhibits the reaction [Sevoflurane results in increased expression of NOS2 mRNA] (PMID 35430185)
- MAF1 protein inhibits the reaction [Sevoflurane results in increased secretion of TNF protein] (PMID 35430185)
- Sevoflurane results in increased expression of and results in increased phosphorylation of MLKL protein (PMID 38070654)
- alpha-solamargine inhibits the reaction [Sevoflurane results in decreased expression of NQO1 mRNA] (PMID 35350913)
- alpha-solamargine inhibits the reaction [Sevoflurane results in decreased expression of NQO1 protein] (PMID 35350913)
- alpha-solamargine inhibits the reaction [Sevoflurane results in decreased phosphorylation of NTRK2 protein] (PMID 35350913)
- PLIN4 protein promotes the reaction [Sevoflurane results in decreased phosphorylation of WWTR1 protein] (PMID 39182851)
- PLIN4 protein promotes the reaction [Sevoflurane results in decreased phosphorylation of YAP1 protein] (PMID 39182851)
- alpha-solamargine inhibits the reaction [Sevoflurane results in decreased expression of PRRX1 protein] (PMID 35350913)
- Sevoflurane results in increased expression of and results in increased phosphorylation of RIPK1 protein (PMID 38070654)
- Sevoflurane results in increased expression of and results in increased phosphorylation of RIPK3 protein (PMID 38070654)
- SMAD3 protein affects the susceptibility to Sevoflurane (PMID 18434384)
- TGFB1 protein affects the reaction [Sevoflurane affects the localization of SMAD3 protein] (PMID 18434384)
- YTHDF1 protein inhibits the reaction [Sevoflurane results in decreased expression of SYP protein] (PMID 33928466)
- alpha-solamargine inhibits the reaction [Sevoflurane results in decreased expression of SYPL1 protein] (PMID 35350913)
- TGFB1 protein affects the susceptibility to Sevoflurane (PMID 18434384)
- alpha-solamargine inhibits the reaction [Sevoflurane results in increased expression of TNF mRNA] (PMID 35350913)

Effects on cell and tissue processes:
- alpha-solamargine inhibits the reaction [Sevoflurane results in increased apoptotic process], in Hippocampus, Neurons, Cell Line (PMID 35350913)
- Sevoflurane results in increased apoptotic process, in Brain, Neurons (PMID 18852026)
- Sevoflurane results in increased apoptotic process, in Brain (PMID 19433662)
- Sevoflurane results in increased apoptotic process, in Hippocampus, Neurons, Cell Line (PMID 35350913)
- Memantine inhibits the reaction [[Sevoflurane affects calcium ion homeostasis] which results in increased abundance of Calcium], in CA1 Region, Hippocampal (PMID 38070654)
- Sevoflurane affects calcium ion homeostasis, in CA1 Region, Hippocampal (PMID 38070654)
- [Sevoflurane affects calcium ion homeostasis] which results in increased abundance of Calcium, in CA1 Region, Hippocampal (PMID 38070654)
- Sevoflurane results in decreased cardiac muscle contraction, in Heart Ventricles (PMID 18788217)
- ferrostatin-1 inhibits the reaction [[Sevoflurane affects cellular iron ion homeostasis] which results in increased abundance of Iron], in Hippocampus, Neurons, Cell Line, Transformed (PMID 39182851)
- PLIN4 protein promotes the reaction [[Sevoflurane affects cellular iron ion homeostasis] which results in increased abundance of Iron], in Hippocampus, Neurons, Cell Line, Transformed (PMID 39182851)
- Sevoflurane affects cellular iron ion homeostasis, in Hippocampus, Neurons, Cell Line, Transformed (PMID 39182851)
- [Sevoflurane affects cellular iron ion homeostasis] which results in increased abundance of Iron, in Hippocampus, Neurons, Cell Line, Transformed (PMID 39182851)
- alpha-solamargine inhibits the reaction [Sevoflurane results in decreased cellular metabolic process], in Hippocampus, Neurons, Cell Line (PMID 35350913)
- APOE protein alternative form inhibits the reaction [Sevoflurane results in decreased cellular metabolic process], in Neurons (PMID 35575159)
- ferrostatin-1 inhibits the reaction [Sevoflurane results in decreased cellular metabolic process], in Hippocampus, Neurons, Cell Line, Transformed (PMID 39182851)
- PLIN4 protein promotes the reaction [Sevoflurane results in decreased cellular metabolic process], in Hippocampus, Neurons, Cell Line, Transformed (PMID 39182851)
- Sevoflurane results in decreased cellular metabolic process, in Neurons (PMID 35575159)
- Sevoflurane results in decreased cellular metabolic process, in Hippocampus, Neurons, Cell Line (PMID 35350913)
- Sevoflurane results in decreased cellular metabolic process, in Hippocampus, Neurons, Cell Line, Transformed (PMID 39182851)
- Sevoflurane affects chemical synaptic transmission, in CA1 Region, Hippocampal, Neurons (PMID 30502404)
- Sevoflurane affects cognition (PMID 33928466)
- YTHDF1 protein inhibits the reaction [Sevoflurane affects cognition] (PMID 33928466)
- alpha-solamargine inhibits the reaction [[Sevoflurane results in increased detection of oxidative stress] which results in decreased abundance of Glutathione], in Hippocampus, Neurons, Cell Line (PMID 35350913)
- alpha-solamargine inhibits the reaction [[Sevoflurane results in increased detection of oxidative stress] which results in increased abundance of Malondialdehyde], in Hippocampus, Neurons, Cell Line (PMID 35350913)
- Sevoflurane results in increased detection of oxidative stress, in Hippocampus, Neurons, Cell Line (PMID 35350913)
- [Sevoflurane results in increased detection of oxidative stress] which results in decreased abundance of Glutathione, in Hippocampus, Neurons, Cell Line (PMID 35350913)
- [Sevoflurane results in increased detection of oxidative stress] which results in increased abundance of Malondialdehyde, in Hippocampus, Neurons, Cell Line (PMID 35350913)
- Sevoflurane affects epigenetic regulation of gene expression, in Spermatozoa (PMID 33982067)
- [Sevoflurane affects transcription factor binding] which affects epigenetic regulation of gene expression, in Epididymis, Spermatozoa (PMID 33982067)
- Sevoflurane results in increased ferroptosis, in Hippocampus, Neurons, Cell Line, Transformed (PMID 39182851)
- ferrostatin-1 inhibits the reaction [[Sevoflurane affects glutathione metabolic process] which results in decreased abundance of Glutathione], in Hippocampus, Neurons, Cell Line, Transformed (PMID 39182851)
- PLIN4 protein promotes the reaction [[Sevoflurane affects glutathione metabolic process] which results in decreased abundance of Glutathione], in Hippocampus, Neurons, Cell Line, Transformed (PMID 39182851)
- Sevoflurane affects glutathione metabolic process, in Hippocampus, Neurons, Cell Line, Transformed (PMID 39182851)
- [Sevoflurane affects glutathione metabolic process] which results in decreased abundance of Glutathione, in Hippocampus, Neurons, Cell Line, Transformed (PMID 39182851)
- Sevoflurane results in increased inflammatory response, in Microglia, Cell Line, Transformed (PMID 35430185)
- alpha-solamargine inhibits the reaction [Sevoflurane affects learning] (PMID 35350913)
- Sevoflurane affects learning (PMID 35350913)
- [Sevoflurane co-treated with Lipopolysaccharides] results in increased leukocyte migration involved in inflammatory response, in Lung (PMID 35953652)
- Sevoflurane results in increased leukocyte migration involved in inflammatory response, in Lung (PMID 35953652)
- ferrostatin-1 inhibits the reaction [[Sevoflurane results in increased lipid oxidation] which results in increased abundance of Malondialdehyde], in Hippocampus, Neurons, Cell Line, Transformed (PMID 39182851)
- PLIN4 protein promotes the reaction [[Sevoflurane results in increased lipid oxidation] which results in increased abundance of Malondialdehyde], in Hippocampus, Neurons, Cell Line, Transformed (PMID 39182851)
- Sevoflurane inhibits the reaction [[Sevoflurane results in increased lipid oxidation] which results in increased abundance of Malondialdehyde], in Hippocampus, Neurons, Cell Line, Transformed (PMID 39182851)
- Sevoflurane results in increased lipid oxidation, in Hippocampus, Neurons, Cell Line, Transformed (PMID 39182851)
- [Sevoflurane results in increased lipid oxidation] which results in increased abundance of Malondialdehyde, in Hippocampus, Neurons, Cell Line, Transformed (PMID 39182851)
- Sevoflurane affects locomotion involved in locomotory behavior (PMID 33928466)
- YTHDF1 protein inhibits the reaction [Sevoflurane affects locomotion involved in locomotory behavior] (PMID 33928466)
- alpha-solamargine inhibits the reaction [Sevoflurane affects memory] (PMID 35350913)
- Sevoflurane affects memory (PMID 35350913)
- PLIN4 protein affects the reaction [Sevoflurane results in decreased mitochondrion organization], in Hippocampus, Neurons, Cell Line, Transformed, Mitochondria (PMID 39182851)
- Sevoflurane results in decreased mitochondrion organization, in Hippocampus, Neurons, Cell Line, Transformed, Mitochondria (PMID 39182851)
- Sevoflurane affects mRNA methylation, in Brain (PMID 35249202)
- [Sevoflurane affects mRNA methylation] which affects the abundance of N-methyladenosine, in Brain (PMID 35249202)
- Memantine inhibits the reaction [Sevoflurane results in increased necroptotic process], in CA1 Region, Hippocampal (PMID 38070654)
- necrostatin-1 inhibits the reaction [Sevoflurane results in increased necroptotic process], in CA1 Region, Hippocampal (PMID 38070654)
- Sevoflurane results in increased necroptotic process, in CA1 Region, Hippocampal (PMID 38070654)
- Sevoflurane results in increased negative regulation of synapse assembly, in CA1 Region, Hippocampal (PMID 35249202)
- Sevoflurane results in increased negative regulation of synapse assembly, in Prefrontal Cortex (PMID 35249202)
- Sevoflurane results in decreased neuron projection arborization, in Neurites (PMID 33928466)
- SYP protein inhibits the reaction [Sevoflurane results in decreased neuron projection arborization], in Neurites (PMID 33928466)
- Sevoflurane results in increased positive regulation of synapse assembly, in CA3 Region, Hippocampal (PMID 35249202)
- ferrostatin-1 inhibits the reaction [[Sevoflurane results in increased reactive oxygen species metabolic process] which results in increased abundance of Reactive Oxygen Species], in Hippocampus, Neurons, Cell Line, Transformed (PMID 39182851)
- PLIN4 protein promotes the reaction [[Sevoflurane results in increased reactive oxygen species metabolic process] which results in increased abundance of Reactive Oxygen Species], in Hippocampus, Neurons, Cell Line, Transformed (PMID 39182851)
- Sevoflurane results in increased reactive oxygen species metabolic process, in Hippocampus, Neurons, Cell Line, Transformed (PMID 39182851)
- [Sevoflurane results in increased reactive oxygen species metabolic process] which results in increased abundance of Reactive Oxygen Species, in Hippocampus, Neurons, Cell Line, Transformed (PMID 39182851)
- Sevoflurane affects social behavior (PMID 33982067, 35249202)
- Sevoflurane affects transcription factor binding, in Epididymis, Spermatozoa (PMID 33982067)
- Sevoflurane results in decreased translation, in Cerebral Cortex, Neurons, Cells, Cultured (PMID 33928466)
- YTHDF1 protein inhibits the reaction [Sevoflurane results in decreased translation], in Cerebral Cortex, Neurons, Cells, Cultured (PMID 33928466)
